mucin-1
KEGG ortholog K06568
Symbol: MUC1, CD227

## Diseases
  Autosomal dominant tubulointerstitial kidney disease (H00541)
  Medullary cystic kidney disease (H02012)

## Functional classification
  KEGG Orthology (KO) > Brite Hierarchies > Protein families: genetic information processing > Membrane trafficking
  KEGG Orthology (KO) > Brite Hierarchies > Protein families: signaling and cellular processes > Exosome
  KEGG Orthology (KO) > Brite Hierarchies > Protein families: signaling and cellular processes > CD molecules
  Membrane trafficking > Others > Mucins > Membrane bound mucins
  Exosome > Exosomal proteins > Exosomal proteins of breast milk
  Exosome > Exosomal proteins > Exosomal proteins of breast cancer cells
  Exosome > Exosomal proteins > Exosomal proteins of bladder cancer cells
  CD molecules > Proteins

## Genes in model organisms
  Homo sapiens (human): MUC1
  Mus musculus (house mouse): Muc1
  Rattus norvegicus (rat): Muc1

## References
  Zrihan-Licht S et al. Characterization and molecular cloning of a novel MUC1 protein, devoid of tandem repeats, expressed in human breast cancer tissue. Eur J Biochem 224:787-95 (1994) PMID:7925397
